BPGM (Homo sapiens): relations recorded in PathBank
The pairs below are inferred automatically from reactions and complexes. Any citations are for those, not for the pair itself.

BPGM catalyses a step that follows the step catalysed by GLYCTK [PMID 21045285]; PHGDH.
BPGM catalyses a step that precedes the step catalysed by GLYCTK; PHGDH [PMID 254224, 10713460, 11751922, 15949708, 17052986, 21045285 and 2 more].